detoxification of reactive carbonyls in chloroplasts

Organisms with evidence: Arabidopsis thaliana
Source: PlantCyc 17.0

Reaction steps:
1. acrolein + NADPH + H+ => allyl alcohol + NADP+ (EC 1.1.1.54; ALLYL-ALCOHOL-DEHYDROGENASE-RXN)
   enzyme: acrolein aldehyde reductase [Arabidopsis thaliana], encoded by AKR4C9 (AT2G37770); located in chloroplast; evidence: PMID 19616008, 21169366. Note: ChlAKR / AKR4C9 is an NADPH-dependent aldo-keto reductase that can act on a wide range of substrates in vitro, including sugars, steroids, and aromatic and aliphatic aldehydes. The enzyme could act both to reduce and oxidize compounds. For example, it reduced several carbonyls (C3, C17. C20) and oxidized hydroxyl group (C17) on ketosteroids. When tested against saturated and unsaturated aldehydes and ketones in a separate study, it only showed activity with aldehydes. Some representative reactions catalyzed by this enzyme in vitro are shown, but, many other substrates have not been depicted. GFP-tagged AKR localizes to the chloroplast where where this enzyme likely helps to maintain the photosynthetic process by detoxifying reactive carbonyls formed during lipid peroxidation. It may cooperate with other enzymes in that organelle, including AOR and the ChlADRs, such as AT1G54870, which share some over-lapping substrates. In general, AKR might have higher efficiency for reducing the aldehyde group of most substrates compared to the ChlADRs. Interestingly, in vitro this protein is also able to reduce methylglyoxal, an α-dicarbonyl compound that may be produced during glycolysis, fatty acid metabolism, and protein metabolism. Transcript levels for this enzyme rise in response to a number of stresses, including osmotic and oxidative stress. To date, the precise enzymatic reaction, or suite of reactions, catalyzed by AKR4C9 in planta have not been determined, but, there is evidence that this enzyme plays a detoxifying role in periods of stress.
2. acrolein + NADPH + H+ => 1-propanal + NADP+ (EC 1.3.1; RXN-12281)
   enzyme: acrolein reductase [Arabidopsis thaliana], encoded by AOR (AT1G23740); evidence: PMID 21169366. Note: AOR is an alkenal/one oxidoreductase that acts on compounds with unsaturated αβ-carbonyls. The activity of this enzyme with a number of substrates was demonstrated in vitro using a truncated form of the protein that lacked approximately 80 of the first amino acids. This portion of the protein is variable between family members and likely encodes an N-terminal transit peptide for directing AOR to the chloroplast. AOR shows a preference for reducing the double bonds in small carbonyl compounds, especially in αβ-unsaturated ketones [PMID 21169366, 18633119]. AOR likely plays a role in detoxifying reactive carbonyls formed during lipid peroxidation to help protect the photosynthetic process. Although it can act on a number of the short chain carbonyls that might damage biomolecules, such as acetoin and trans-4-hexen-3-one, it does not act on a number of other compounds, such as trans-2-hexenal, which must be detoxified by other enzymes, such as ChlAKR and ChlADR. Arabidopsis possesses an enzyme with some overlapping actvity, AtAER, but, it belongs to a different tree in the medium-chain dehydrogenase / reductase superfamily and it localizes to the cytosol and nucleus [PMID 21169366, 16299173].
3. H+ + methylglyoxal + NADPH => hydroxyacetone + NADP+ (EC 1.1.1.21; RXN0-4281)
   enzyme: methylglyoxal reductase [Arabidopsis thaliana], encoded by AT1G54870; evidence: PMID 21169366. Note: ChlADR is an aldehyde reductase (ADR) that catalyzes the reduction of the carbonyl groups on saturated and alpha,beta-unsaturated aldehydes with 5 or more carbons in vitro. It is a member of the short-chain dehydrogenase/reductase (SDR) family of proteins. The N-terminal region of this protein directs GFP to the chloroplast where where ChlADR likely helps to maintain the photosynthetic process by detoxifying reactive carbonyls formed during lipid peroxidation. Interestingly, in vitro this protein is also able to reduce cis-3-hexenal, a major plant volatile compound that contributes to green leaf odor, as well as methylglyoxal, an α-dicarbonyl compound that is produced during glycolysis, fatty acid metabolism, and protein metabolism. A second chloroplastic ADR as well as two cytosolic ADRs (SDR2 and SDR1) in Arabidopsis thaliana col with similar enzymatic activity have also been characterized.
   enzyme: methylglyoxal reductase [Arabidopsis thaliana], encoded by ChlADR (AT3G04000); evidence: PMID 21169366. Note: ChlADR is an aldehyde reductase (ADR) that catalyzes the reduction of the carbonyl groups on saturated and alpha,beta-unsaturated aldehydes with 5 or more carbons in vitro. It is a member of the short-chain dehydrogenase/reductase (SDR) family of proteins. The N-terminal region of this protein directs GFP to the chloroplast where where ChlADR likely helps to maintain the photosynthetic process by detoxifying reactive carbonyls formed during lipid peroxidation. Interestingly, in vitro this protein is also able to reduce (3Z)-hexenal, a major plant volatile compound that contributes to green leaf odor, as well as methylglyoxal, an α-dicarbonyl compound that is produced during glycolysis, fatty acid metabolism, and protein metabolism. A second chloroplastic ADR as well as two cytosolic ADRs (SDR2 and SDR1) in Arabidopsis thaliana with similar enzymatic activity have also been characterized.
   enzyme: methylglyoxal reductase [Arabidopsis thaliana], encoded by SDR2 (AT2G24190); evidence: PMID 21169366. Note: CytADR is an aldehyde reductase (ADR) that catalyzes the reduction of the carbonyl groups on saturated and alpha,beta-unsaturated aldehydes with 5 or more carbons in vitro. It is a member of the short-chain dehydrogenase/reductase (SDR) family of proteins. It is believed that this enzyme localizes to the cytosol like the closely-related ADR protein where they likely help to detoxify reactive carbonyls. Interestingly, in vitro this protein is also able to reduce methylglyoxal, an α-dicarbonyl compound that may be produced during glycolysis, fatty acid metabolism, and protein metabolism. Two chloroplastic (AT1G54870 and ChlADR) as well as a second cytosolic ADR in Arabidopsis thaliana with similar enzymatic activity have also been characterized.
   enzyme: methylglyoxal reductase [Arabidopsis thaliana], encoded by AKR4C8 (AT2G37760); located in cytosol; evidence: PMID 19616008. Note: AKR4C8 is an NADPH-dependent aldo-keto reductase that can act on a wide range of substrates in vitro, including steroids and aromatic and aliphatic aldehydes. AKR4C8 could act both to reduce and oxidize compounds. For example, it reduced several carbonyls (C3, C17) and oxidized a hydroxyl group (C17) on ketosteroids. Some representative reactions catalyzed by this enzyme in vitro are shown, but, several other substrates have not been depicted. Unlike its closely related homolog AKR4C9, this enzyme did not act on sugars, but, interestingly, in vitro AKR4C8 was able to reduce methylglyoxal, an α-dicarbonyl compound that may be produced during glycolysis, fatty acid metabolism, and protein metabolism. Transcript levels for this enzyme rise in response to a number of stresses, including osmotic and oxidative stress. To date, the precise enzymatic reaction, or suite of reactions, catalyzed by AKR4C8 in planta have not been determined, but, there is evidence that this enzyme plays a detoxifying role in periods of stress.
   enzyme: methylglyoxal reductase [Arabidopsis thaliana], encoded by AKR4C9 (AT2G37770); located in chloroplast; evidence: PMID 19616008, 21169366. Note: ChlAKR / AKR4C9 is an NADPH-dependent aldo-keto reductase that can act on a wide range of substrates in vitro, including sugars, steroids, and aromatic and aliphatic aldehydes. The enzyme could act both to reduce and oxidize compounds. For example, it reduced several carbonyls (C3, C17. C20) and oxidized hydroxyl group (C17) on ketosteroids. When tested against saturated and unsaturated aldehydes and ketones in a separate study, it only showed activity with aldehydes. Some representative reactions catalyzed by this enzyme in vitro are shown, but, many other substrates have not been depicted. GFP-tagged AKR localizes to the chloroplast where where this enzyme likely helps to maintain the photosynthetic process by detoxifying reactive carbonyls formed during lipid peroxidation. It may cooperate with other enzymes in that organelle, including AOR and the ChlADRs, such as AT1G54870, which share some over-lapping substrates. In general, AKR might have higher efficiency for reducing the aldehyde group of most substrates compared to the ChlADRs. Interestingly, in vitro this protein is also able to reduce methylglyoxal, an α-dicarbonyl compound that may be produced during glycolysis, fatty acid metabolism, and protein metabolism. Transcript levels for this enzyme rise in response to a number of stresses, including osmotic and oxidative stress. To date, the precise enzymatic reaction, or suite of reactions, catalyzed by AKR4C9 in planta have not been determined, but, there is evidence that this enzyme plays a detoxifying role in periods of stress.
4. (3Z)-hexenal + NADPH + H+ => (3Z)-hex-3-en-1-ol + NADP+ (EC 1.1.1; RXN-12300)
   enzyme: cis-3-hexenal reductase [Arabidopsis thaliana], encoded by AT1G54870; evidence: PMID 21169366. Note: ChlADR is an aldehyde reductase (ADR) that catalyzes the reduction of the carbonyl groups on saturated and alpha,beta-unsaturated aldehydes with 5 or more carbons in vitro. It is a member of the short-chain dehydrogenase/reductase (SDR) family of proteins. The N-terminal region of this protein directs GFP to the chloroplast where where ChlADR likely helps to maintain the photosynthetic process by detoxifying reactive carbonyls formed during lipid peroxidation. Interestingly, in vitro this protein is also able to reduce cis-3-hexenal, a major plant volatile compound that contributes to green leaf odor, as well as methylglyoxal, an α-dicarbonyl compound that is produced during glycolysis, fatty acid metabolism, and protein metabolism. A second chloroplastic ADR as well as two cytosolic ADRs (SDR2 and SDR1) in Arabidopsis thaliana col with similar enzymatic activity have also been characterized.
   enzyme: cis-3-hexenal reducatase [Arabidopsis thaliana], encoded by ChlADR (AT3G04000); evidence: PMID 21169366. Note: ChlADR is an aldehyde reductase (ADR) that catalyzes the reduction of the carbonyl groups on saturated and alpha,beta-unsaturated aldehydes with 5 or more carbons in vitro. It is a member of the short-chain dehydrogenase/reductase (SDR) family of proteins. The N-terminal region of this protein directs GFP to the chloroplast where where ChlADR likely helps to maintain the photosynthetic process by detoxifying reactive carbonyls formed during lipid peroxidation. Interestingly, in vitro this protein is also able to reduce (3Z)-hexenal, a major plant volatile compound that contributes to green leaf odor, as well as methylglyoxal, an α-dicarbonyl compound that is produced during glycolysis, fatty acid metabolism, and protein metabolism. A second chloroplastic ADR as well as two cytosolic ADRs (SDR2 and SDR1) in Arabidopsis thaliana with similar enzymatic activity have also been characterized.
5. (E)-2-hexenal + NADPH + H+ <=> (E)-2-hexenol + NADP+ (EC 1.1.1.2; RXN-12299)
   enzyme: trans-2-hexenal reductase [Arabidopsis thaliana], encoded by AT1G54870; evidence: PMID 21169366. Note: ChlADR is an aldehyde reductase (ADR) that catalyzes the reduction of the carbonyl groups on saturated and alpha,beta-unsaturated aldehydes with 5 or more carbons in vitro. It is a member of the short-chain dehydrogenase/reductase (SDR) family of proteins. The N-terminal region of this protein directs GFP to the chloroplast where where ChlADR likely helps to maintain the photosynthetic process by detoxifying reactive carbonyls formed during lipid peroxidation. Interestingly, in vitro this protein is also able to reduce cis-3-hexenal, a major plant volatile compound that contributes to green leaf odor, as well as methylglyoxal, an α-dicarbonyl compound that is produced during glycolysis, fatty acid metabolism, and protein metabolism. A second chloroplastic ADR as well as two cytosolic ADRs (SDR2 and SDR1) in Arabidopsis thaliana col with similar enzymatic activity have also been characterized.
   enzyme: trans-2-hexenal reducatase [Arabidopsis thaliana], encoded by ChlADR (AT3G04000); evidence: PMID 21169366. Note: ChlADR is an aldehyde reductase (ADR) that catalyzes the reduction of the carbonyl groups on saturated and alpha,beta-unsaturated aldehydes with 5 or more carbons in vitro. It is a member of the short-chain dehydrogenase/reductase (SDR) family of proteins. The N-terminal region of this protein directs GFP to the chloroplast where where ChlADR likely helps to maintain the photosynthetic process by detoxifying reactive carbonyls formed during lipid peroxidation. Interestingly, in vitro this protein is also able to reduce (3Z)-hexenal, a major plant volatile compound that contributes to green leaf odor, as well as methylglyoxal, an α-dicarbonyl compound that is produced during glycolysis, fatty acid metabolism, and protein metabolism. A second chloroplastic ADR as well as two cytosolic ADRs (SDR2 and SDR1) in Arabidopsis thaliana with similar enzymatic activity have also been characterized.
   enzyme: trans-hexenal reductase [Arabidopsis thaliana], encoded by SDR1 (AT3G61220); located in cytosol; evidence: PMID 18599651, 21169366. Note: CytADR/SDR1 is an aldehyde reductase (ADR) that catalyzes the reduction of the carbonyl groups on saturated and alpha,beta-unsaturated aldehydes with 5 or more carbons in vitro. It also shows some in vitro reductase activity against menthone and dehydrogenase activity with neomenthol, however, these compounds are not likely to represent physiological substrates because they may not occur naturally in Arabidopsis thaliana. CytADR is a member of the short-chain dehydrogenase/reductase (SDR) family of proteins. When expressed in E.coli, this enzyme can be purified as a monomer. GFP-tagged CytADR appears to localize to the cytoplasm where it likely helps to detoxify reactive carbonyls. The enzyme might also play a role in various plant defense responses based on the aberrant phenotypes of sdr1 mutant plants. Two chloroplastic ADRs, AT1G54870 and ChlADR, as well as a second putative cytosolic ADR in Arabidopsis thaliana with similar enzymatic activity have also been characterized.
   enzyme: trans-2-hexenal reductase [Arabidopsis thaliana], encoded by SDR2 (AT2G24190); evidence: PMID 21169366. Note: CytADR is an aldehyde reductase (ADR) that catalyzes the reduction of the carbonyl groups on saturated and alpha,beta-unsaturated aldehydes with 5 or more carbons in vitro. It is a member of the short-chain dehydrogenase/reductase (SDR) family of proteins. It is believed that this enzyme localizes to the cytosol like the closely-related ADR protein where they likely help to detoxify reactive carbonyls. Interestingly, in vitro this protein is also able to reduce methylglyoxal, an α-dicarbonyl compound that may be produced during glycolysis, fatty acid metabolism, and protein metabolism. Two chloroplastic (AT1G54870 and ChlADR) as well as a second cytosolic ADR in Arabidopsis thaliana with similar enzymatic activity have also been characterized.
   enzyme: trans-2-hexenal reductase [Arabidopsis thaliana], encoded by AKR4C9 (AT2G37770); located in chloroplast; evidence: PMID 19616008, 21169366. Note: ChlAKR / AKR4C9 is an NADPH-dependent aldo-keto reductase that can act on a wide range of substrates in vitro, including sugars, steroids, and aromatic and aliphatic aldehydes. The enzyme could act both to reduce and oxidize compounds. For example, it reduced several carbonyls (C3, C17. C20) and oxidized hydroxyl group (C17) on ketosteroids. When tested against saturated and unsaturated aldehydes and ketones in a separate study, it only showed activity with aldehydes. Some representative reactions catalyzed by this enzyme in vitro are shown, but, many other substrates have not been depicted. GFP-tagged AKR localizes to the chloroplast where where this enzyme likely helps to maintain the photosynthetic process by detoxifying reactive carbonyls formed during lipid peroxidation. It may cooperate with other enzymes in that organelle, including AOR and the ChlADRs, such as AT1G54870, which share some over-lapping substrates. In general, AKR might have higher efficiency for reducing the aldehyde group of most substrates compared to the ChlADRs. Interestingly, in vitro this protein is also able to reduce methylglyoxal, an α-dicarbonyl compound that may be produced during glycolysis, fatty acid metabolism, and protein metabolism. Transcript levels for this enzyme rise in response to a number of stresses, including osmotic and oxidative stress. To date, the precise enzymatic reaction, or suite of reactions, catalyzed by AKR4C9 in planta have not been determined, but, there is evidence that this enzyme plays a detoxifying role in periods of stress.
6. (E)-2-pentenal + NADPH + H+ => (E)-2-pentenol + NADP+ (EC 1.1.1; RXN-12297)
   enzyme: trans-2-pentenal reductase [Arabidopsis thaliana], encoded by AT1G54870; evidence: PMID 21169366. Note: ChlADR is an aldehyde reductase (ADR) that catalyzes the reduction of the carbonyl groups on saturated and alpha,beta-unsaturated aldehydes with 5 or more carbons in vitro. It is a member of the short-chain dehydrogenase/reductase (SDR) family of proteins. The N-terminal region of this protein directs GFP to the chloroplast where where ChlADR likely helps to maintain the photosynthetic process by detoxifying reactive carbonyls formed during lipid peroxidation. Interestingly, in vitro this protein is also able to reduce cis-3-hexenal, a major plant volatile compound that contributes to green leaf odor, as well as methylglyoxal, an α-dicarbonyl compound that is produced during glycolysis, fatty acid metabolism, and protein metabolism. A second chloroplastic ADR as well as two cytosolic ADRs (SDR2 and SDR1) in Arabidopsis thaliana col with similar enzymatic activity have also been characterized.
   enzyme: trans-2-pentenal reducatase [Arabidopsis thaliana], encoded by ChlADR (AT3G04000); evidence: PMID 21169366. Note: ChlADR is an aldehyde reductase (ADR) that catalyzes the reduction of the carbonyl groups on saturated and alpha,beta-unsaturated aldehydes with 5 or more carbons in vitro. It is a member of the short-chain dehydrogenase/reductase (SDR) family of proteins. The N-terminal region of this protein directs GFP to the chloroplast where where ChlADR likely helps to maintain the photosynthetic process by detoxifying reactive carbonyls formed during lipid peroxidation. Interestingly, in vitro this protein is also able to reduce (3Z)-hexenal, a major plant volatile compound that contributes to green leaf odor, as well as methylglyoxal, an α-dicarbonyl compound that is produced during glycolysis, fatty acid metabolism, and protein metabolism. A second chloroplastic ADR as well as two cytosolic ADRs (SDR2 and SDR1) in Arabidopsis thaliana with similar enzymatic activity have also been characterized.
   enzyme: trans-pentenal reductase [Arabidopsis thaliana], encoded by SDR1 (AT3G61220); located in cytosol; evidence: PMID 18599651, 21169366. Note: CytADR/SDR1 is an aldehyde reductase (ADR) that catalyzes the reduction of the carbonyl groups on saturated and alpha,beta-unsaturated aldehydes with 5 or more carbons in vitro. It also shows some in vitro reductase activity against menthone and dehydrogenase activity with neomenthol, however, these compounds are not likely to represent physiological substrates because they may not occur naturally in Arabidopsis thaliana. CytADR is a member of the short-chain dehydrogenase/reductase (SDR) family of proteins. When expressed in E.coli, this enzyme can be purified as a monomer. GFP-tagged CytADR appears to localize to the cytoplasm where it likely helps to detoxify reactive carbonyls. The enzyme might also play a role in various plant defense responses based on the aberrant phenotypes of sdr1 mutant plants. Two chloroplastic ADRs, AT1G54870 and ChlADR, as well as a second putative cytosolic ADR in Arabidopsis thaliana with similar enzymatic activity have also been characterized.
   enzyme: trans-2-pentenal reductase [Arabidopsis thaliana], encoded by SDR2 (AT2G24190); evidence: PMID 21169366. Note: CytADR is an aldehyde reductase (ADR) that catalyzes the reduction of the carbonyl groups on saturated and alpha,beta-unsaturated aldehydes with 5 or more carbons in vitro. It is a member of the short-chain dehydrogenase/reductase (SDR) family of proteins. It is believed that this enzyme localizes to the cytosol like the closely-related ADR protein where they likely help to detoxify reactive carbonyls. Interestingly, in vitro this protein is also able to reduce methylglyoxal, an α-dicarbonyl compound that may be produced during glycolysis, fatty acid metabolism, and protein metabolism. Two chloroplastic (AT1G54870 and ChlADR) as well as a second cytosolic ADR in Arabidopsis thaliana with similar enzymatic activity have also been characterized.
   enzyme: trans-2-pentenal reductase [Arabidopsis thaliana], encoded by AKR4C9 (AT2G37770); located in chloroplast; evidence: PMID 19616008, 21169366. Note: ChlAKR / AKR4C9 is an NADPH-dependent aldo-keto reductase that can act on a wide range of substrates in vitro, including sugars, steroids, and aromatic and aliphatic aldehydes. The enzyme could act both to reduce and oxidize compounds. For example, it reduced several carbonyls (C3, C17. C20) and oxidized hydroxyl group (C17) on ketosteroids. When tested against saturated and unsaturated aldehydes and ketones in a separate study, it only showed activity with aldehydes. Some representative reactions catalyzed by this enzyme in vitro are shown, but, many other substrates have not been depicted. GFP-tagged AKR localizes to the chloroplast where where this enzyme likely helps to maintain the photosynthetic process by detoxifying reactive carbonyls formed during lipid peroxidation. It may cooperate with other enzymes in that organelle, including AOR and the ChlADRs, such as AT1G54870, which share some over-lapping substrates. In general, AKR might have higher efficiency for reducing the aldehyde group of most substrates compared to the ChlADRs. Interestingly, in vitro this protein is also able to reduce methylglyoxal, an α-dicarbonyl compound that may be produced during glycolysis, fatty acid metabolism, and protein metabolism. Transcript levels for this enzyme rise in response to a number of stresses, including osmotic and oxidative stress. To date, the precise enzymatic reaction, or suite of reactions, catalyzed by AKR4C9 in planta have not been determined, but, there is evidence that this enzyme plays a detoxifying role in periods of stress.
7. trans-4-hexen-3-one + NADPH + H+ => hexan-3-one + NADP+ (EC 1.3.1; RXN-12296)
   enzyme: trans-4-hexen-3-one reductase [Arabidopsis thaliana], encoded by AOR (AT1G23740); evidence: PMID 21169366. Note: AOR is an alkenal/one oxidoreductase that acts on compounds with unsaturated αβ-carbonyls. The activity of this enzyme with a number of substrates was demonstrated in vitro using a truncated form of the protein that lacked approximately 80 of the first amino acids. This portion of the protein is variable between family members and likely encodes an N-terminal transit peptide for directing AOR to the chloroplast. AOR shows a preference for reducing the double bonds in small carbonyl compounds, especially in αβ-unsaturated ketones [PMID 21169366, 18633119]. AOR likely plays a role in detoxifying reactive carbonyls formed during lipid peroxidation to help protect the photosynthetic process. Although it can act on a number of the short chain carbonyls that might damage biomolecules, such as acetoin and trans-4-hexen-3-one, it does not act on a number of other compounds, such as trans-2-hexenal, which must be detoxified by other enzymes, such as ChlAKR and ChlADR. Arabidopsis possesses an enzyme with some overlapping actvity, AtAER, but, it belongs to a different tree in the medium-chain dehydrogenase / reductase superfamily and it localizes to the cytosol and nucleus [PMID 21169366, 16299173].
8. pent-1-en-3-one + NADPH + H+ => 1-pentan-3-one + NADP+ (EC 1.3.1; RXN-12295)
   enzyme: 1-penten-3-one reductase [Arabidopsis thaliana], encoded by AOR (AT1G23740); evidence: PMID 21169366. Note: AOR is an alkenal/one oxidoreductase that acts on compounds with unsaturated αβ-carbonyls. The activity of this enzyme with a number of substrates was demonstrated in vitro using a truncated form of the protein that lacked approximately 80 of the first amino acids. This portion of the protein is variable between family members and likely encodes an N-terminal transit peptide for directing AOR to the chloroplast. AOR shows a preference for reducing the double bonds in small carbonyl compounds, especially in αβ-unsaturated ketones [PMID 21169366, 18633119]. AOR likely plays a role in detoxifying reactive carbonyls formed during lipid peroxidation to help protect the photosynthetic process. Although it can act on a number of the short chain carbonyls that might damage biomolecules, such as acetoin and trans-4-hexen-3-one, it does not act on a number of other compounds, such as trans-2-hexenal, which must be detoxified by other enzymes, such as ChlAKR and ChlADR. Arabidopsis possesses an enzyme with some overlapping actvity, AtAER, but, it belongs to a different tree in the medium-chain dehydrogenase / reductase superfamily and it localizes to the cytosol and nucleus [PMID 21169366, 16299173].
9. but-3-en-2-one + NADPH + H+ => butan-2-one + NADP+ (EC 1.3.1; RXN-12293)
   enzyme: but-1-en-3-one reductase [Arabidopsis thaliana], encoded by AOR (AT1G23740); evidence: PMID 21169366. Note: AOR is an alkenal/one oxidoreductase that acts on compounds with unsaturated αβ-carbonyls. The activity of this enzyme with a number of substrates was demonstrated in vitro using a truncated form of the protein that lacked approximately 80 of the first amino acids. This portion of the protein is variable between family members and likely encodes an N-terminal transit peptide for directing AOR to the chloroplast. AOR shows a preference for reducing the double bonds in small carbonyl compounds, especially in αβ-unsaturated ketones [PMID 21169366, 18633119]. AOR likely plays a role in detoxifying reactive carbonyls formed during lipid peroxidation to help protect the photosynthetic process. Although it can act on a number of the short chain carbonyls that might damage biomolecules, such as acetoin and trans-4-hexen-3-one, it does not act on a number of other compounds, such as trans-2-hexenal, which must be detoxified by other enzymes, such as ChlAKR and ChlADR. Arabidopsis possesses an enzyme with some overlapping actvity, AtAER, but, it belongs to a different tree in the medium-chain dehydrogenase / reductase superfamily and it localizes to the cytosol and nucleus [PMID 21169366, 16299173].
10. (Z)-but-2-enal + NADPH + H+ => 1-butanal + NADP+ (EC 1.3.1; RXN-12292)
   enzyme: crotonaldehyde redutase [Arabidopsis thaliana], encoded by AOR (AT1G23740); evidence: PMID 21169366. Note: AOR is an alkenal/one oxidoreductase that acts on compounds with unsaturated αβ-carbonyls. The activity of this enzyme with a number of substrates was demonstrated in vitro using a truncated form of the protein that lacked approximately 80 of the first amino acids. This portion of the protein is variable between family members and likely encodes an N-terminal transit peptide for directing AOR to the chloroplast. AOR shows a preference for reducing the double bonds in small carbonyl compounds, especially in αβ-unsaturated ketones [PMID 21169366, 18633119]. AOR likely plays a role in detoxifying reactive carbonyls formed during lipid peroxidation to help protect the photosynthetic process. Although it can act on a number of the short chain carbonyls that might damage biomolecules, such as acetoin and trans-4-hexen-3-one, it does not act on a number of other compounds, such as trans-2-hexenal, which must be detoxified by other enzymes, such as ChlAKR and ChlADR. Arabidopsis possesses an enzyme with some overlapping actvity, AtAER, but, it belongs to a different tree in the medium-chain dehydrogenase / reductase superfamily and it localizes to the cytosol and nucleus [PMID 21169366, 16299173].

Genes (7): AKR4C9, AOR, AT1G54870, ChlADR, SDR2, AKR4C8, SDR1

Identifier: PWY-6786
Pathway class: Detoxification; Metabolic Clusters
Linked pathways: (3Z)-hexenal -> lipid peroxidation; (E)-2-pentenal -> lipid peroxidation; pent-1-en-3-one -> lipid peroxidation; (E)-2-hexenal -> lipd peroxidation; trans-4-hexen-3-one -> lipid peroxidation; but-3-en-2-one -> lipid peroxidation; (Z)-but-2-enal -> lipid peroxidation; acrolein -> lipid peroxidation
Expected taxonomic range: Embryophyta
References: PMID 21169366, 19616008, 19578873

Summary:
General Background Oxidative stress in plants often occurs in response to biotic and abiotic stresses. The reactive oxygen species that form under oxidative stress can damage numerous biomolecules, including proteins and lipids. The chloroplast, an organelle often subject to oxidative stress, contains a high proportion of linolenic and linoleic acids in its membrane. When these prevalent fatty acids undergo lipid peroxidation, a variety of short-chain carbonyls may be formed. A subset of these, α,β-unsaturated carbonyls, such as acrolein are known to cause damage to cells and tissues. In chloroplasts, this damage can threaten to disrupt to vital process of photosynthesis [PMID 18538576, 19578873, 12694595]. Therefore, several mechnisms for detoxifying these reactive carbonyl compounds are present in chloroplasts [PMID 21169366]. Glutathione-S-transferase (GST)-based modification of toxic compounds is one robust system that is supported by high levels of glutathione in the chloroplast. But, there is evidence that compounds such as acrolein reduce the rate of photosynthesis when glutathione needed for detoxification in not available to allow the function of several Calvin cycle enzymes [PMID 19578873]. The NADPH-dependent set of reactions depicted in this metabolic cluster provide another means for reducing the toxicity of reactive eletrophilic carbonyl compounds in the chloroplast [PMID 21169366, 19616008]. Similar pathways for detoxification are likely to exist in the mitochondria and cytosol, but, they will be carried out by a set of related enzymes present in those compartments [PMID 21169366]. About This Pathway Two different type of enzymatic activities that can be used to minimize the threat posed by reactive carbonyl compounds are shown in this metabolic cluster. AOR acts to reduce the the unsaturated bond on α,β-unsaturated carbonyls, leading to the production of saturated ketones and aldehydes. Although the action of this enzyme is important, it cannot detoxify the whole assortment of reactive carbonyl compounds on its own. First, it does not show strong activity against α,β-unsaturated carbonyls that have more than 5 carbons. Second, the saturated aldehydes produced by AOR can also be dangerous to the plant. Therefore, additional enzymes with over-lapping substrate specificities, namely, a chloroplastic aldo-keto reductase and chloroplastic aldehyde reductase contribute to the protection of this organelle by reducing the carbonyl groups on toxic compounds to yield the corresponding alcohols [PMID 21169366, 19616008].
